Text mining of the figure suggests these Homo sapiens genes: CTSL, NLN, C5, MSX2, PLAC8, CNOT11

Caption: Schematic representation of selected pathways of carotenoid biosynthesis in microorganisms. The mevalonate (MVA) and 2-C-methyl-d-erythritol 4-phosphate (MEP) pathways.
Paper: Natural Pigments Production and Their Application in Food, Health and Other Industries. Eleonora Di Salvo, et al. Nutrients. 2023 Apr;15(8). PMC10144550, F2
Pathway figure: Selected pathways of carotenoid biosynthesis in microorganisms
